Triacylglycerol (18:0/18:1(9Z)/18:1(11Z)) (cpd30577) in ModelSEED biochemistry

Formed in:
- 1,2-Diacyl-sn-glycerol (1-octadecanoyl,2-(9Z)-octadecenoyl, 18:0/18:1(9Z)) + (11Z)-octadecenoyl-coa <=> CoA + Triacylglycerol (18:0/18:1(9Z)/18:1(11Z)) (rxn34813)
- 1,2-Diacyl-sn-glycerol (1-octadecanoyl,2-(9Z)-octadecenoyl, 18:0/18:1(9Z)) + 1-hexadecanoyl,2-(11Z)-octadecenoyl-sn-glycerol 3-phosphate <=> 1-hexadecanoyl-sn-glycerol 3-phosphate + Triacylglycerol (18:0/18:1(9Z)/18:1(11Z)) (rxn35041)
- 1,2-Diacyl-sn-glycerol (1-octadecanoyl,2-(9Z)-octadecenoyl, 18:0/18:1(9Z)) + 1-(11Z)-octadecenoyl,2-(11Z)-octadecenoyl-sn-glycerol 3-phosphate <=> 1-octadec-11-enoyl-sn-glycerol 3-phosphate + Triacylglycerol (18:0/18:1(9Z)/18:1(11Z)) (rxn35042)
- 1,2-Diacyl-sn-glycerol (1-octadecanoyl,2-(9Z)-octadecenoyl, 18:0/18:1(9Z)) + 1-(9Z)-octadecenoyl,2-(11Z)-octadecenoyl-sn-glycerol 3-phosphate <=> 1-octadec-9-enoyl-sn-glycerol 3-phosphate + Triacylglycerol (18:0/18:1(9Z)/18:1(11Z)) (rxn35043)
Consumed in:
- H2O + Triacylglycerol (18:0/18:1(9Z)/18:1(11Z)) <=> H+ + octadecenoate + 1,2-Diacyl-sn-glycerol (1-octadecanoyl,2-(9Z)-octadecenoyl, 18:0/18:1(9Z)) (rxn35107)